AMP biosynthesis via salvage pathway in Wolbachia pipientis subsp. Culex pipiens (strain wPip)

Class: Purine metabolism

Sub-pathway: AMP from ADP
Step 1 of 1: Adenylate kinase, gene adk (WP1186), UniProt B3CN46, EC 2.7.4.3
  AMP + ATP = 2 ADP [RHEA:12973]
  Location: Cytoplasm
  Function: Catalyzes the reversible transfer of the terminal phosphate group between ATP and AMP. Plays an important role in cellular energy homeostasis and in adenine nucleotide metabolism.
  Evidence for the pathway: by sequence model
